Organism: Phocaeicola vulgatus (strain ATCC 8482 / DSM 1447 / JCM 5826 / CCUG 4940 / NBRC 14291 / NCTC 11154) (Bacteroides vulgatus)

Member: Cobyric acid synthase, gene cobQ (BVU_3115), UniProt A6L4Y5
  Function: Catalyzes amidations at positions B, D, E, and G on adenosylcobyrinic A,C-diamide. NH(2) groups are provided by glutamine, and one molecule of ATP is hydrogenolyzed for each amidation.
  Evidence for the pathway: by sequence model

Pathway: adenosylcobalamin biosynthesis (cofactor biosynthesis) in Phocaeicola vulgatus (strain ATCC 8482 / DSM 1447 / JCM 5826 / CCUG 4940 / NBRC 14291 / NCTC 11154) (Bacteroides vulgatus).
